One subsystem of iS_1188, a genome-scale metabolic model of Shigella flexneri 2a str. 2457T: 1 reaction and 1 gene.

- 2 H+ + Alpha-D-Ribose 5-phosphate + Uracil => H2O + Pseudouridine 5 phosphate C9H11N2O9P in the cytosol. Pseudouridylate synthase, encoded by sfhB [S2829].

Subsystem: Translation